EC 4.1.2.62: 5-deoxyribulose 1-phosphate aldolase

Other names: 5-(methylthio)ribulose-1-phosphate aldolase
Class: Lyases (EC 4.-.-.-) > Carbon-carbon lyases (EC 4.1.-.-) > Aldehyde-lyases (EC 4.1.2.-)
Reaction catalysed:
- 5-deoxy-D-ribulose 1-phosphate = dihydroxyacetone phosphate + acetaldehyde
- 5-(methylsulfanyl)-D-ribulose 1-phosphate = 2-(methylsulfanyl)acetaldehyde + dihydroxyacetone phosphate
Rhea reactions: 5-(methylsulfanyl)-D-ribulose 1-phosphate = 2-(methylsulfanyl)acetaldehyde + dihydroxyacetone phosphate (RHEA:56940); 5-deoxy-D-ribulose 1-phosphate = dihydroxyacetone phosphate + acetaldehyde (RHEA:61300)
Comments:
- The enzyme, originally characterized from the bacterium Rhodospirillum rubrum, is involved in degradation pathways for 5'-deoxyadenosine and S-methyl-5'-thioadenosine, which are formed from S-adenosyl-L-methionine (SAM, AdoMet) by radical SAM enzymes and other types of SAM-dependent enzymes, respectively.
- The enzyme requires a divalent metal cation, with Co(2+) producing the highest activity.
Cofactors recorded on its proteins: Co(2+) (2)
Pathways recorded on its proteins:
- Amino-acid biosynthesis; L-methionine biosynthesis via salvage pathway (2)

Swiss-Prot proteins (2 in 2 organisms):
- Escherichia coli O45:K1 (strain S88 / ExPEC): ald2 (B7MMH7)
- Rhodospirillum rubrum (strain ATCC 11170 / ATH 1.1.1 / DSM 467 / LMG 4362 / NCIMB 8255 / S1): ald2 (Q2RXI1)
